NLRP3 inflammasome
Organism: Mus musculus
Complex Portal accession: CPX-4241
Also called: Cryopyrin inflammasome; CASP1-NALP3 inflammasome; CASP1-NLRP3 inflammasome; NALP3 inflammasome; NLRC3 inflammasome

A pro-inflammatory thiol protease complex that is activated by Gram-positive bacteria such as Staphylococcus aureus and Group B Streptococcus, viruses such as influenza virus, pore-forming toxins such as hemolysin and pneumolysin, as well as by endogenous ligands and crystalline substances such as ATP, silica, and alum. Primarily acts in monocytes and macrophages. Nlrp3 activation is triggered by two sequential signals. The basal level of Nlrp3 in macrophages is quite low. Before activation, Nlrp3 needs to be “primed” by Toll-like receptor (TLR) agonists such as lipopolysaccharide (LPS). Activation of TLR signaling not only transcriptionally up-regulates Nlrp3 expression, but also post-transcriptionally activates Nlrp3 by phosphorylation and deubiquitination. The second step, defined as “activation,” can be induced by several potent stimuli such as pore-forming toxins, leading to the oligomerization of Nlrp3 and the subsequent assembly of inflammasome. Activating platform for Caspase-1 (CPX-4242) through proximity-induced self-cleavage in an ATP-dependent reaction. Activated Caspase-1 cleaves interleukins 1beta (Il1b, P10749) and Il18 (P70380) releasing the mature cytokines which are involved in a variety of inflammatory processes and is also involved in pyroptosis of macrophages, a special case of cell death, associated with infection by intracellular pathogens where it cleaves Gsdmdc1 (Q9D8T2). Activation of NLRP3 inflammasome is also required for Hmgb1 (P63158) secretion which stimulate inflammatory responses. It belongs to the family of Inflammasomes that includes NLRP1 inflammasome (CPX-4261, CPX-4266, CPX-4269, CPX-4270 and CPX-4271), NLRC4 inflammasome, AIM2 inflammasome (CPX-4243) and Pyrin inflammasome (CPX-4244).

Properties: The NLRP3 inflammasome is a multimeric protein complex that typically comprises nucleator (Nlrp3), adaptor (Pycard/ASC), and effector (zymogen procaspase-1) subunits. Nlrp3 oligomerizes via its NACHT domain and binds the pyrin domain (PYD) of the subunit Pycard (ASC) with its PYD. This causes Pycard (ASC) to convert to a prion-like form and generate long Pycard (ASC) filaments (or specks) that are crucial to inflammasome activation. Pro-caspase-1 then interacts with Pycard (ASC) through CARD-CARD interactions and forms its own prion-like filaments that branch off of the ASC filaments. The complex has a ring-like organization.

Gene Ontology: pyroptosis (GO:0070269); positive regulation of inflammatory response (GO:0050729); cysteine-type endopeptidase activity (GO:0004197); cytoplasm (GO:0005737); positive regulation of interleukin-1 beta production (GO:0032731); pattern recognition receptor signaling pathway (GO:0002221); endopeptidase activator activity (GO:0061133); NLRP3 inflammasome complex (GO:0072559); osmosensory signaling pathway (GO:0007231)

Components:
- Casp1 (Caspase-1, UniProt P29452)
- Nlrp3 (NACHT, LRR and PYD domains-containing protein 3, UniProt Q8R4B8)
- Pycard (Apoptosis-associated speck-like protein containing a CARD, UniProt Q9EPB4)

EC: 3.4.22.36
PDB structures: 2n1f
EMDB maps: EMD-2971
Evidence: biological system reconstruction evidence based on inference from background scientific knowledge used in manual assertion (ECO:0005547)
References: PMID 26611636, PMID 22258606, PMID 29255148, PMID 28263976, PMID 20007570, PMID 20303873, PMID 29196474, PMID 10567338, PMID 22981536, PMID 26121197, PMID 30288079